Pathway figure: Clinical pathway
Paper: Clinical Practice Guidelines for Cryosurgery of Pancreatic Cancer. Lihua He, et al. Pancreas. 2017 Sep;46(8):967-972. PMC5555970, F1

Caption: Clinical pathway. *Pathologically or cytologically or imaging diagnosed PC. †See principles of diagnosis, imaging, and staging in NCCN Guidelines: Pancreatic Adenocarcinoma.‡See criteria defining resectability status in NCCN Guidelines: Pancreatic Adenocarcinoma.§See principles of surgical techniques in NCCN Guidelines: Pancreatic Adenocarcinoma.∥Patient informed consent belong to the patient’s or his/her authorized person’s will. ¶See principles of chemotherapy in NCCN Guidelines: Pancreatic Adenocarcinoma.#See principles of radiation therapy in NCCN Guidelines: Pancreatic Adenocarcinoma. **See principles of palliation and supportive care in NCCN Guidelines: Pancreatic Adenocarcinoma.††Defined as ECOG 0 to 1 with good performance status. ‡‡When patient has indication of pain.
